Caption: The ER implication in de novo membrane-bound structures and organelles. The ER is the specific site of vesicles implied in ER-to-Golgi transport, which notably requires COPII coatomers to deform the ER membrane. Peroxisome biogenesis initiates at the ER membrane via the recruitment of Pex family proteins and the maturation of pre-peroxisome is finalized in the cytoplasm. Accumulation of neutral lipids [triglycerides (TGs)] in the bilayer of the ER leads to ER membrane deformation and release of lipid droplets (LDs) in the cytoplasm, via the coordinated action of FIT and seipin proteins. In specialized cells such as hepatocytes and enterocytes, the ER is also responsible for lipoproteins [chylomicrons in enterocytes and very low density lipoprotein (VLDL) in hepatocytes]. In parallel to LD biogenesis, the TG accumulation in the bilayer leads as well to ER intraluminal budding of neutral lipid structures, via the microsomal triglyceride transfer protein (MTTP), and this structure will be stabilized by fusion with lipidated apoliprotein B (apoB48 in enterocytes and apoB100 in hepatocytes), which leads to pre-lipoprotein synthesis inside the ER lumen. This particle is then transported via the prechylomicron transport vesicle (PCTV) along the secretory pathway via the Golgi apparatus.
Paper: Endoplasmic Reticulum Membrane and Contact Site Dynamics in Autophagy Regulation and Stress Response. Etienne Morel. Front Cell Dev Biol. 2020;8:343. PMC7272771, F2
Pathway figure: ER implication in de novo membrane-bound structures and organelles
